# Herpesviridae envelope glycoprotein M
KEGG ortholog K19257
Symbol: gM, UL10

[Pathways]
Virion - Herpesvirus (map03266)

[Functional classification]
KEGG Orthology (KO) > Brite Hierarchies > Protein families: signaling and cellular processes > Glycosaminoglycan binding proteins
KEGG Orthology (KO) > Brite Hierarchies > Viral protein families > Viral proteins
Glycosaminoglycan binding proteins > Heparan sulfate / Heparin > Microbial pathogens
Viral proteins > dsDNA viruses > Human herpes simplex virus 1/2
Virus entry [br03220.html] > Viral entry protein - non-protein receptor interactions

[References]
McGeoch DJ et al. DNA sequence of the region in the genome of herpes simplex virus type 1 containing the exonuclease gene and neighbouring genes. Nucleic Acids Res 14:3435-48 (1986) PMID:3010237
Striebinger H et al. Subcellular Trafficking and Functional Relationship of the HSV-1 Glycoproteins N and M. Viruses 8:83 (2016) doi:10.3390/v8030083
